The HP1 Holin (HP1 Holin) Family (TC 1.E.7)

Transporter Classification Database family. Class 1: Channels/Pores; subclass 1.E: Holins. Superfamily: Holin Holin II Superfamily. 11 transport systems.

1.E.7.1.1  Holin of 78 aas and 1 - 3 TMSs.
  Example: Holin Haemophilus influenzae phage HP1; spP51727)
  Protein: hol (P51727) - Holin - Haemophilus phage HP1 (strain HP1c1) (Bacteriophage HP1) - 1 TMS - Host cell inner membrane / Single-pass membrane protein
  PMIDs: 6098523, 8710508

1.E.7.1.2  Holin of 74 aas and 1 TMS.
  Example: Holin of Haemophilus somnus [Proteobacteria]
  Protein: Q48281 - Holin - Haemophilus somnus - 1 TMS - Mitochondrion outer membrane / Single-pass membrane protein
  PMIDs: 9068631

1.E.7.1.3  Holin of 68 aas and 1 TMS.
  Example: Holin of Mannheimia haemolytica
  Protein: AGI32574.1 - holin - Mannheimia haemolytica USDA-ARS-USMARC-183 - 1 TMS

1.E.7.1.4  Holin of 75 aas and 1 TMS
  Example: Holin of Rodentibacter trehalosifermentans
  Protein: WP_077419983.1 - lysis protein - Rodentibacter trehalosifermentans - 1 TMS

1.E.7.2.1  phage pg24 protein of 80 aas and 1 TMS
  Example: gp24 of Burkholderia phage phi644-2 [Phage]
  Protein: A4JX19 - Gp24 - Burkholderia phage phi644-2 - 1 TMS

1.E.7.2.2  Holin of 83 aas and 1 TMS.
  Example: Holin of Azomonas agilis
  Protein: WP_144573365.1 - holin - Azomonas agilis - 1 TMS

1.E.7.2.3  Holin of 96 aas and 1 TMS
  Example: Holin of Thauera butanivorans
  Protein: WP_068635016.1 - hypothetical protein - Thauera butanivorans - 1 TMS

1.E.7.2.4  Holin of 66 aas and 1 TMS
  Example: Holin of Siphoviridae sp. (Human Metagenome)
  Protein: DAH35023.1 - TPA: holin - Siphoviridae sp. - 1 TMS

1.E.7.2.5  Holin of 80 aas and 1 TMS
  Example: Holin of Comamonas odontotermitis
  Protein: WP_184711133.1 - hypothetical protein - Comamonas odontotermitis - 1 TMS

1.E.7.2.6  Holin of 67 aas and 1 TMS
  Example: Holin of Enterobacter cloacae
  Protein: WP_097540830.1 - phage holin family protein - Enterobacter cloacae - 1 TMS

1.E.7.2.7  Holin of 78 aas and 2 TMSs
  Example: Holin of Acinetobacter soli
  Protein: WP_055414402.1 - hypothetical protein - Acinetobacter soli - 2 TMS